Halcinonide
Type: chemical
Organism: Homo sapiens
Identifier: CHEBI:31663

Targets:
1. Halcinonide (chemical) up-regulates the activity of SMO by chemical activation. PMID 20439738